Serpinh1: innate immunity interactions
Curated in InnateDB. Organism: Mus musculus.

Eed interacts with Serpinh1 (physical association). coimmunoprecipitation, stem cell, embryo, PMID 24457600; affinity chromatography technology, PMID 24457600